Organism: Aeromonas hydrophila subsp. hydrophila (strain ATCC 7966 / DSM 30187 / BCRC 13018 / CCUG 14551 / JCM 1027 / KCTC 2358 / NCIMB 9240 / NCTC 8049)

Sub-pathway: N-formimidoyl-L-glutamate from L-histidine
Step 3 of 3: Imidazolonepropionase, gene hutI (AHA_0377), UniProt A0KF84, EC 3.5.2.7
  4-imidazolone-5-propanoate + H2O = N-formimidoyl-L-glutamate [RHEA:23660]
  Cofactors: Zn(2+), Fe(3+)
  Location: Cytoplasm
  Evidence for the pathway: by sequence model

Sub-pathway: L-glutamate from N-formimidoyl-L-glutamate (hydrolase route)
Step 1 of 1: Formimidoylglutamase, gene hutG (AHA_0378), UniProt A0KF85, EC 3.5.3.8
  N-formimidoyl-L-glutamate + H2O = formamide + L-glutamate [RHEA:22492]
  Cofactors: Mn(2+)
  Evidence for the pathway: by sequence model

Pathway: L-histidine degradation into L-glutamate (amino-acid degradation) in Aeromonas hydrophila subsp. hydrophila (strain ATCC 7966 / DSM 30187 / BCRC 13018 / CCUG 14551 / JCM 1027 / KCTC 2358 / NCIMB 9240 / NCTC 8049).
